Candidate Homo sapiens genes, from OCR of the figure and alias matching: KEAP1, GCLC, IL1B

Caption: Schematic diagram of the mechanism of action of ASB in UV-induced photo-damage in HaCaT cells. UV, ultraviolet; ASB, androgra-pholide sodium bisulfite; ROS, reactive oxygen species; keap1, kelch-like ECH-associated protein 1; Nrf2, nuclear factor E2-related factor 2; IL, interleukin; TNF-α, tumor necrosis factor-α; GCLC, glutamate-cysteine ligase catalytic subunit; NQO1, NAD(P)H quinone oxidoreductase 1; IκBα, NF-κB inhibitor-α; ARE, antioxidant response element.
Paper: Andrographolide sodium bisulfate attenuates UV-induced photo-damage by activating the keap1/Nrf2 pathway and downregulating the NF-κB pathway in HaCaT keratinocytes. Mei-Ling Wang, et al. Int J Mol Med. 2020 Feb;45(2):343-352. PMC6984792, Figure 8
Pathway figure: Mechanism of action of ASB in UV-induced photo-damage in HaCaT cells
